4-hydroxyquinoline
Homo sapiens, Comparative Toxicogenomics Database, MeSH C034010

4-hydroxyquinoline results in increased activity of protein:
- ESR1 (PMID 30896932)

Interactions in context:
- 4-hydroxyquinoline inhibits the reaction [Estradiol binds to ESR1 protein] (PMID 30896932)

Effects on cell and tissue processes:
- [sodium arsenite affects heterocycle metabolic process] which results in decreased abundance of 4-hydroxyquinoline, in Hep G2 Cells (PMID 38734222)
- 4-hydroxyquinoline results in increased positive regulation of intracellular estrogen receptor signaling pathway, in Cell Line, Tumor (PMID 30896932)
